A KEGG ortholog group

## Pathways
  Thermogenesis (map04714)

## Diseases
  Disorders of mitochondrial fatty-acid oxidation (H00525)
  Secondary hyperammonemia (H01400)
  Carnitine-acylcarnitine translocase deficiency (H01983)
  Disorders of carnitine transport and the carnitine cycle (H02596)

## Functional classification
  KEGG Orthology (KO) > Brite Hierarchies > Protein families: signaling and cellular processes > Transporters
  Transporters > Solute carrier family (SLC) > SLC25: Mitochondrial carrier

Name of this ortholog: solute carrier family 25 (mitochondrial carnitine/acylcarnitine transporter), member 20
KEGG ortholog K15109
Symbol: SLC25A20, CACT, CAC, CRC1

## Genes in model organisms
  Homo sapiens (human): SLC25A29, SLC25A20
  Mus musculus (house mouse): Slc25a20
  Drosophila melanogaster (fruit fly): colt
  Caenorhabditis elegans (nematode): slc-25A29, dif-1
  Saccharomyces cerevisiae (budding yeast): CRC1
  Arabidopsis thaliana (thale cress): BAC2, MBAC1, BOU
  Rattus norvegicus (rat): Slc25a20, Slc25a29
  Danio rerio (zebrafish): si:dkey-150i13.2, slc25a20
  Schizosaccharomyces pombe (fission yeast): ymc1
  Oryza sativa japonica (Japanese rice): 4349475, 4349476

## Cross-references
  GO: 0015227 0005476
  TC: 2.A.29.8.1 2.A.29.8.2 2.A.29.8.3 2.A.29.8.16

## References
  Huizing M et al. Cloning of the human carnitine-acylcarnitine carrier cDNA and identification of the molecular defect in a patient. Am J Hum Genet 61:1239-45 (1997) PMID:9399886
